Organism: Caulobacter vibrioides (strain ATCC 19089 / CIP 103742 / CB 15) (Caulobacter crescentus)

Sub-pathway: pyridoxine 5'-phosphate from D-erythrose 4-phosphate
Step 4 of 5: 4-hydroxythreonine-4-phosphate dehydrogenase, gene pdxA (CC_1686), UniProt Q9A7N4, EC 1.1.1.262
  4-(phosphooxy)-L-threonine + NAD(+) = 3-amino-2-oxopropyl phosphate + CO2 + NADH [RHEA:32275]
  Cofactors: Zn(2+), Mg(2+), Co(2+)
  Location: Cytoplasm
  Function: Catalyzes the NAD(P)-dependent oxidation of 4-(phosphooxy)-L-threonine (HTP) into 2-amino-3-oxo-4-(phosphooxy)butyric acid which spontaneously decarboxylates to form 3-amino-2-oxopropyl phosphate (AHAP).
  Evidence for the pathway: by sequence model
Step 5 of 5: Pyridoxine 5'-phosphate synthase, gene pdxJ (CC_1557), UniProt Q9A808, EC 2.6.99.2
  3-amino-2-oxopropyl phosphate + 1-deoxy-D-xylulose 5-phosphate = pyridoxine 5'-phosphate + phosphate + 2 H2O + H(+) [RHEA:15265]
  Location: Cytoplasm
  Function: Catalyzes the complicated ring closure reaction between the two acyclic compounds 1-deoxy-D-xylulose-5-phosphate (DXP) and 3-amino-2-oxopropyl phosphate (1-amino-acetone-3-phosphate or AAP) to form pyridoxine 5'-phosphate (PNP) and inorganic phosphate.
  Evidence for the pathway: by sequence model

Pathway: pyridoxine 5'-phosphate biosynthesis (cofactor biosynthesis) in Caulobacter vibrioides (strain ATCC 19089 / CIP 103742 / CB 15) (Caulobacter crescentus).
